Pathway figure: Core mechanism of ferroptosis and related kinases affect the signaling pathway
Paper: Targeting kinases that regulate programmed cell death: a new therapeutic strategy for breast cancer. Yun Hong, et al. J Transl Med. 2025;23(NA). PMC11995514, F6
Automatic matches of the figure's words to Homo sapiens gene names (unchecked): NCOA4, SLC40A1, AIFM2, DDR2, FGFR4, SIRT3, SRC, CTNNB1, TCF4, SLC7A11, BECN1, GPX4

Caption: The core mechanism of ferroptosis and related kinases affect the signaling pathway. Ferroptosis is characterized by the disruption of iron homeostasis, the production of toxic lipid peroxides, and the inhibition of antioxidant systems. Key components that promote ferroptosis include the transferrin-transferrin receptor (TF-TFRC) complex, iron export transporters, and ferritin autophagy, all of which contribute to increased iron accumulation, limited iron efflux, and reduced iron storage, respectively. The overload of divalent iron ions also causes the Fenton reaction, which generates excessive free radicals and then oxidises phospholipids, generating toxic lipid peroxides and triggering ferroptosis. The ACSL4-LPCAT3-ALOXs pathway is crucial for promoting ferroptosis by activating lipid peroxidation, which produces PLOOH from PUFA in conjunction with Rab7A-dependent fat phagocytosis. Various antioxidant systems, including the Xc-system-GSH-GPX4, AIFM2-CoQ10, GTP-GCH1-BH4, and ESCRT-II membrane repair systems, play a role in inhibiting lipid peroxidation. Additionally, TYRO3 can enhance the resistance of tumor cells to PD-1/PD-L1 therapy by inhibiting ferroptosis and supporting a pro-tumor TME. DDR2 activates YAP/TAZ-mediated expression through SRC, promoting ferroptosis in relapsed tumor cells. In breast cancer, FGFR4 is upregulated to confer resistance to HER2-targeted therapies by alleviating ferroptosis, and the combined inhibition of FGFR4 and HER2 may elicit a synergistic therapeutic effect by inducing ferroptosis. Furthermore, Sirtuin 3 positively regulates autophagy via the phosphorylation of AMPK. The combination of erastin and TGF-β1 therapy can reduce the expression of EMT-related markers and inhibit the invasion and metastasis of breast cancer. (Red: Tyrosine kinases; Yellow: Serine-threonine kinases.)
